Left side:
- 2-(9Z-octadecenoyl)-glycerol [2-oleoylglycerol]: CHEBI:73990; formula C21H40O4, charge 0; SMILES CCCCCCCC/C=C\CCCCCCCC(=O)OC(CO)CO
- tetradecanoyl-CoA [myristoyl-CoA(4−)]: CHEBI:57385; formula C35H58N7O17P3S, charge -4; SMILES CCCCCCCCCCCCCC(=O)SCCNC(=O)CCNC(=O)[C@H](O)C(C)(C)COP(=O)([O-])OP(=O)([O-])OC[C@H]1O[C@@H](n2cnc3c(N)ncnc32)[C@H](O)[C@@H]1OP(=O)([O-])[O-]
Right side:
- 1-tetradecanoyl-2-(9Z-octadecenoyl)-glycerol [1-myristoyl-2-oleoylglycerol]: CHEBI:75582; formula C35H66O5, charge 0; SMILES CCCCCCCC/C=C\CCCCCCCC(=O)OC(CO)COC(=O)CCCCCCCCCCCCC
- CoA [coenzyme A(4−)]: CHEBI:57287; formula C21H32N7O16P3S, charge -4; SMILES CC(C)(COP(=O)([O-])OP(=O)([O-])OC[C@H]1O[C@@H](n2cnc3c(N)ncnc32)[C@H](O)[C@@H]1OP(=O)([O-])[O-])[C@@H](O)C(=O)NCCC(=O)NCCS
Reaction SMILES (left to right): CCCCCCCC/C=C\CCCCCCCC(=O)OC(CO)CO.CCCCCCCCCCCCCC(=O)SCCNC(=O)CCNC(=O)[C@H](O)C(C)(C)COP(=O)([O-])OP(=O)([O-])OC[C@H]1O[C@@H](N2C=NC3=C2N=CN=C3N)[C@H](O)[C@@H]1OP(=O)([O-])[O-]>>CCCCCCCC/C=C\CCCCCCCC(=O)OC(CO)COC(=O)CCCCCCCCCCCCC.CC(C)(COP(=O)([O-])OP(=O)([O-])OC[C@H]1O[C@@H](N2C=NC3=C2N=CN=C3N)[C@H](O)[C@@H]1OP(=O)([O-])[O-])[C@@H](O)C(=O)NCCC(=O)NCCS
Status: approved, chemically balanced.

Enzymes curated in Swiss-Prot (5 proteins, 3 organisms):
- Homo sapiens (Human): MOGAT2, 2-acylglycerol O-acyltransferase 2 (Q3SYC2; physiological direction left-to-right; experimental; PMID:12621063); MOGAT1, 2-acylglycerol O-acyltransferase 1 (Q96PD6; physiological direction left-to-right; by similarity)
- Mus musculus (Mouse): Mogat2, 2-acylglycerol O-acyltransferase 2 (Q80W94; physiological direction left-to-right; by similarity); Mogat1, 2-acylglycerol O-acyltransferase 1 (Q91ZV4; physiological direction left-to-right; experimental; PMID:12621063)
- Bos taurus (Bovine): MOGAT1, 2-acylglycerol O-acyltransferase 1 (Q70VZ7; physiological direction left-to-right; by similarity)

Literature: PMID:12621063

These participants make up RHEA:77279: 2-(9Z-octadecenoyl)-glycerol + tetradecanoyl-CoA = 1-tetradecanoyl-2-(9Z-octadecenoyl)-glycerol + CoA
Gene Ontology function: GO:0003846 2-acylglycerol O-acyltransferase activity
Specific form of: a 2-acylglycerol + an acyl-CoA = a 1,2-diacylglycerol + CoA (RHEA:16741)
